Organism: Arabidopsis thaliana
Source: PlantGSEA

Genes (69):
SEX4, LSM1A, emb2726, FBP, AT1G25390, AUX1, AT5G28750, EMB3113, DELTA-TIP, GPX1, GME, HEMA1, CRB, AT5G19940, CA1, PRMT11, AT1G67870, HPR, THIC, AT4G33960, POM1, RPL9, CaS, UMAMIT8, TCP8,
AT5G62350, AT2G36240, AT1G80380, OEP16-1, AT2G25260, BCCP2, AT5G14970, PSBX, LHCB2.2, AT3G54500, RPE, PHS2, AT1G49740, TLP18.3, AT2G37220, rpl23, AT3G47650, DRT112, AT4G29905, GLDP2, EXO, AT5G48790, HSFA1D, NFS1, HEME2,
PDCB4, AGP1, AT1G61770, AT5G65950, PSBQ-2, RPS9, AT4G16630, FED A, LIL3:2, PRXQ, CAD9, EGY2, TUA4, SKU5, TUB5, HCEF1, TIP2;2, PSAF, ATPD

Gene set: ZIMMERLI_SAM_NONHOST/UNTREATED-24HPI_DN
Downregulated genes for clones selected by SAM analysis-Nonhost/Untreated-24 hpi (TableS3 PubmedID:15546348)
Collection: Literature
